Monothiol glutaredoxin Grx4 influences thermotolerance, cell wall integrity, and Mpk1 signaling in Cryptococcus neoformans
The monothiol glutaredoxin Grx4 influences thermotolerance, cell wall integrity, and Mpk1 signaling in Cryptococcus neoformans. Guanggan Hu, et al. G3 (Bethesda). 2021 Nov;11(11):jkab322. PMC8527476, F8

Summary of the regulatory influences of Grx4 on the responses to stress mediated by Mpk1, Crz1, and calcineurin. The diagram highlights the influence of Grx4 on traits related to virulence (e.g., thermotolerance, cell wall architecture, membrane and ER stress, and ion homeostasis). These traits are shown connected to the cell wall integrity pathway through an influence of Grx4 on Mpk1 phosphorylation. Connections to shared phenotypes with mutants defective in calcineurin signaling are depicted including an influence on the nuclear localization of the transcription factor Crz1.

Candidate Homo sapiens genes, from OCR of the figure and alias matching: CNA1
